Pathway figure: The main metabolic pathway of propofol
Paper: Green Urine Discoloration due to Propofol Infusion: A Case Report. Nobuki Shioya, et al. Case Rep Emerg Med. 2011;2011:242514. PMC3542914, F2

Caption: The main metabolic pathway of propofol. In phase I, the metabolism of propofol to 2,6-diisopropyl-1,4-quinol by cytochrome P450 is the rate-limiting step in the formation of 1-QS, 4-QG, and 4-QS. In phase II, the major metabolite was a glucuronic acid conjugate of propofol (propofol-glucuronide) and the minor metabolites were quinol derivatives (1-QG, 4-QG, and 4-QS) [].
